A drug group

Class
Anti-allergic agent

Name of this drug group: Histamine receptor antagonist
KEGG drug group DG01557

Members
Histamine receptor H1 antagonist
DG00381  Thonzylamine
D08587  Thonzylamine (INN)
D01801  Thonzylamine hydrochloride (JAN/USAN)
DG00382  Mepyramine
D08183  Mepyramine (INN)
D05660  Pyrilamine maleate (USP)
D08184  Mepyramine theophyllineacetate
DG00383  Tripelennamine
D08645  Tripelennamine (INN)
D02091  Tripelennamine hydrochloride (USP)
D06246  Tripelennamine citrate
DG00384  Chloropyramine
D07195  Chloropyramine (INN)
D07679  Chloropyramine hydrochloride
DG00385  Promethazine
D00494  Promethazine (JAN/INN)
D00480  Promethazine hydrochloride (JP19/USP)  <JP/US>
D01242  Promethazine teoclate (JAN/INN)
D03290  Promethazine methylenedisalicylate (JAN)  <JP>
D08432  Promethazine maleate
D08768  Promethazine hibenzate  <JP>
DG00386  Dimetindene
D07853  Dimetindene (INN)
D01343  Dimethindene maleate (USAN); Dimetindene maleate (JAN)
DG00387  Clemastine
D03535  Clemastine (USAN)
D00666  Clemastine fumarate (JP19/USP)  <JP/US>
DG00388  Bamipine
D07197  Bamipine (INN)
D07492  Bamipine dihydrochloride
D07493  Bamipine lactate
DG01100  Pheniramine
D08355  Pheniramine (INN)
D01174  Pheniramine maleate (JAN/USP)
DG00389  Isothipendyl
D08091  Isothipendyl (INN)
D01143  Isothipendyl hydrochloride (JAN)
DG00390  Diphenhydramine
D00300  Diphenhydramine (JP19/INN)  <JP>
D00669  Diphenhydramine hydrochloride (JP19/USP)  <JP/US>
D02419  Diphenhydramine salicylate (JAN)
D03285  Diphenhydramine tannate (JP19)
D03360  Diphenhydramine laurylsulfate (JAN)
D03854  Diphenhydramine citrate (USP)
D00520  Dimenhydrinate (JP19/USP/INN)  <JP/US>
DG00391  Chlorphenoxamine
D07198  Chlorphenoxamine (INN)
D07684  Chlorphenoxamine hydrochloride
DG01035  Levocabastine
D08117  Levocabastine (INN)
D01717  Levocabastine hydrochloride (JAN/USP)  <JP>
DG01036  Azelastine
D07483  Azelastine (INN)
D00659  Azelastine hydrochloride (JP19/USP)  <JP/US>
DG01037  Antazoline
D07458  Antazoline (INN)
D02950  Antazoline phosphate (USP)
D07459  Antazoline hydrochloride
DG01039  Olopatadine
D08293  Olopatadine (INN)
D01192  Olopatadine hydrochloride (JP19/USP)  <JP/US>
D03166  Bromodiphenhydramine hydrochloride (USP)
DG01094  Diphenylpyraline
D07862  Diphenylpyraline (INN)
D01172  Diphenylpyraline hydrochloride (JAN)
D01627  Diphenylpyraline teoclate (JAN)
DG01095  Carbinoxamine
D07617  Carbinoxamine (INN)
D01336  Carbinoxamine maleate (JAN/USP)  <US>
D09808  Carbinoxamine diphenyldisulfonate (JAN)
DG01096  Doxylamine
D07878  Doxylamine (INN)
D02327  Doxylamine succinate (USP)
DG01097  Brompheniramine
D07543  Brompheniramine (INN)
D00663  Brompheniramine maleate (USP)
DG01098  Dexchlorpheniramine
D07803  Dexchlorpheniramine (INN)
D00668  Dexchlorpheniramine maleate (USP); d-Chlorpheniramine maleate (JP19)  <JP/US>
DG01099  Chlorphenamine
D07398  Chlorphenamine (INN)
D00665  Chlorpheniramine maleate (JP19/USP)  <JP>
D03475  Chlorpheniramine polistirex (USAN)
D03704  Dexbrompheniramine maleate (USP)
DG01101  Alimemazine
D07125  Alimemazine (INN); Trimeprazine (BAN)
D02245  Trimeprazine tartrate (USP); Alimemazine tartrate (JP19)  <JP>
D01324  Mequitazine (JP19/INN)  <JP>
DG01104  Buclizine
D07547  Buclizine (INN)
D02089  Buclizine hydrochloride (USAN)
DG01105  Cyclizine
D03621  Cyclizine (INN)
D02090  Cyclizine lactate (BAN)
D03622  Cyclizine hydrochloride (USP)
DG01106  Meclozine
D08163  Meclozine (BAN)
D01317  Meclizine hydrochloride (JAN/USP)  <US>
D01773  Oxatomide (JAN/USAN/INN)  <JP>
DG01107  Cetirizine
D07662  Cetirizine (INN)
D00664  Cetirizine hydrochloride (JP19/USP)  <JP/US>
DG01108  Levocetirizine
D07402  Levocetirizine (USAN/INN)
D08118  Levocetirizine dihydrochloride (USP); Levocetirizine hydrochloride (JAN)  <JP/US>
DG01109  Cyproheptadine
D07765  Cyproheptadine (INN)
D02234  Cyproheptadine hydrochloride (JP19/USP)  <JP/US>
DG01110  Phenindamine
D08353  Phenindamine (INN)
D02148  Phenindamine tartrate (USAN)
DG01111  Triprolidine
D08648  Triprolidine (INN)
D01782  Triprolidine hydrochloride (USP); Triprolidine hydrochloride hydrate (JAN)
DG01112  Azatadine
D07482  Azatadine (INN)
D00662  Azatadine maleate (USP)
D00234  Astemizole (JAN/USP/INN)
D00521  Terfenadine (JAN/USAN/INN)
D00364  Loratadine (JAN/USP/INN)  <JP/US>
DG01113  Mebhydrolin
D08161  Mebhydrolin (INN)
D01786  Mebhydrolin napadisilate (JAN)
DG01114  Deptropine
D07404  Deptropine (INN)
D07790  Deptropine citrate
DG01115  Ketotifen
D08105  Ketotifen (INN)
D01332  Ketotifen fumarate (JP19/USAN)  <JP>
D02760  Acrivastine (USAN/INN)
D01478  Ebastine (JP19/USAN/INN)  <JP>
D07406  Pimethixene (INN)
DG01116  Epinastine
D07900  Epinastine (INN)
D01713  Epinastine hydrochloride (JAN)  <JP/US>
D01117  Mizolastine (JAN/INN)
DG01117  Fexofenadine
D07958  Fexofenadine (INN)
D00671  Fexofenadine hydrochloride (JP19/USP)  <JP>
D03693  Desloratadine (JAN/USP/INN)  <JP/US>
DG01118  Rupatadine
D07407  Rupatadine (USAN/INN)
D08497  Rupatadine fumarate (JAN/USAN)  <JP>
D09570  Bilastine (JAN/INN)  <JP>
DG01144  Emedastine
D07890  Emedastine (INN)
D02249  Emedastine difumarate (JP19/USP)  <JP>
D06552  Alcaftadine (JAN/USAN/INN)  <US>
DG00265  Ketanserin
D02363  Ketanserin (USAN/INN)
D08099  Ketanserin tartrate
DG00843  Dimetotiazine
D07854  Dimetotiazine (INN)
D01902  Fonazine mesylate (USAN); Dimetotiazine mesilate (JAN)  <JP>
DG00867  Chlorpromazine
D00270  Chlorpromazine (USP/INN)
D00789  Chlorpromazine hydrochloride (JP19/USP)  <JP/US>
D03274  Chlorpromazine hibenzate (JAN)
D04034  Chlorpromazine phenolphthalinate (JAN)  <JP>
D09819  Chlorpromazine tannate (JAN)
DG00898  Olanzapine
D00454  Olanzapine (JAN/USP/INN)  <JP/US>
D06623  Olanzapine pamoate (USAN)  <US>
DG00899  Quetiapine
D08456  Quetiapine (INN)
D00458  Quetiapine fumarate (JP19/USP)  <JP/US>
DG00912  Hydroxyzine
D08054  Hydroxyzine (INN)
D00672  Hydroxyzine hydrochloride (JP19/USP)  <JP/US>
D01096  Hydroxyzine pamoate (JP19/USP)  <JP/US>
DG00930  Opipramol
D08297  Opipramol (INN)
D01477  Opipramol hydrochloride (JAN/USAN)
DG01005  Cinnarizine
D01295  Cinnarizine (JAN/USAN/INN)
D07734  Cinnarizine dihydrochloride
DG01327  Bepotastine
D09705  Bepotastine (USAN/INN)
D01654  Bepotastine besylate (USAN); Bepotastine besilate (JP19)  <JP/US>
DG01328  Homochlorcyclizine
D08041  Homochlorcyclizine (INN)
D01460  Homochlorcyclizine hydrochloride (JP19)
D04494  Icotidine (USAN)
D05196  Noberastine (USAN/INN)
D05742  Rocastine hydrochloride (USAN)
D06021  Tecastemizole (USAN/INN)
D06063  Temelastine (USAN/INN)
D07860  Dioxopromethazine hydrochloride
Histamine receptor H3 antagonist
DG01004  Betahistine
D07522  Betahistine (INN)
D01592  Betahistine mesilate (JP19)  <JP>
D03102  Betahistine hydrochloride (USP)
D03518  Cipralisant maleate (USAN)
